a (2E)-enoyl-CoA (cpd40051) in ModelSEED biochemistry

formula C24H33N7O17P3RS, charge -4; SMILES */C=C/C(=O)SCCNC(=O)CCNC(=O)[C@H](O)C(C)(C)COP(=O)([O-])OP(=O)([O-])OC[C@H]1O[C@@H](n2cnc3c(N)ncnc32)[C@H](O)[C@@H]1OP(=O)([O-])[O-]

Synonyms: 2,3-trans-enoyl coenzyme A(4-); trans-2,3-didehydroacyl-CoA(4-)

ChEBI 58856

Formed in:
- a (3S)-3-hydroxyacyl-CoA <=> H2O + a (2E)-enoyl-CoA (rxn49033)
- NAD + a 2,3-saturated acyl-CoA <=> NADH + H+ + a (2E)-enoyl-CoA (rxn49191)
- a (3R)-3-hydroxyacyl-CoA <=> H2O + a (2E)-enoyl-CoA (rxn49780)
- a 3-hydroxy-fatty acyl-CoA <=> H2O + a (2E)-enoyl-CoA (rxn50237)
- O2 + a 2,3-saturated acyl-CoA <=> H2O2 + a (2E)-enoyl-CoA (rxn50913)
- FAD + a 2,3-saturated acyl-CoA <=> FADH2 + a (2E)-enoyl-CoA (rxn51965)
- H+ + a 2,3-saturated acyl-CoA + oxidized [electron-transfer flavoprotein] <=> Reduced electron-transferring flavoprotein + a (2E)-enoyl-CoA (rxn51966)
Consumed in:
- NADPH + H+ + a (2E)-enoyl-CoA <=> NADP + a 2,3-saturated acyl-CoA (rxn50236)